A biochemical reaction

Equation
UDP + H2O <=> UMP + Orthophosphate

Compounds
- H2O (C00001, H2O)
- Orthophosphate (C00009, H3PO4)
- UDP (C00015, C9H14N2O12P2)
- UMP (C00105, C9H13N2O9P)

This reaction is UDP phosphohydrolase.
KEGG reaction R00155

Enzymes
- apyrase (EC 3.6.1.5)
- nucleoside diphosphate phosphatase (EC 3.6.1.6)

Orthologs
- apyrase (ENTPD1_3_8, CD39, K01510): human ENTPD8, ENTPD1, ENTPD3; Arabidopsis AT1G14230, AT1G14240, AT1G14250, AT2G02970
- ectonucleoside triphosphate diphosphohydrolase 5/6 (ENTPD5_6, K01511): human ENTPD6, ENTPD5
- soluble calcium-activated nucleotidase 1 (CANT1, K12304): human CANT1
- ectonucleoside triphosphate diphosphohydrolase 4 (ENTPD4, LALP70, K12305): human ENTPD4
- apyrase (APY, K14641): Arabidopsis APY1, APY2
- Golgi apyrase (YND1, K14642): budding yeast YND1
